Tyramine
Danio rerio, Comparative Toxicogenomics Database, MeSH D014439

Interactions in context:
- Tyramine inhibits the reaction [Trinitrobenzenesulfonic Acid results in decreased expression of OCLN protein] (PMID 36716863)

Effects on cell and tissue processes:
- Tyramine results in decreased endocytosis, in Embryo, Nonmammalian, Intestines (PMID 36716863)
- Tyramine results in increased hydrogen peroxide biosynthetic process, in Embryo, Nonmammalian (PMID 36716863)
- Tyramine results in decreased locomotory behavior, in Embryo, Nonmammalian (PMID 36716863)
